4E2RCat
Type: chemical
Organism: Homo sapiens
Identifier: CID:2287236

Targets:
- 4E2RCat (chemical) down-regulates the activity of EIF4E by chemical inhibition. PMID 21507972
- 4E2RCat (chemical) down-regulates the activity of EIF4G1 by chemical inhibition. PMID 21507972